# SphR regulon

Organism: Synechococcus sp. PCC 7002
Source: RegPrecise 3
Regulator type: Transcription factor
Regulation mode: repressor (activator)
Size: 5 genes in 4 operons
Method: comparative genomics reconstruction; positions are relative to the first gene's start codon

Regulated operons:
- SYNPCC7002_A1357. Site: GCTAACCT-(3)-CTATATTT-(3)-TTTTATTT at -125 (score 7.8). Genes: SYNPCC7002_A1357: Conserved hypothetical protein.
- phoA1. Sites: ATTTAATT-(3)-TTTAGTTG-(3)-CTTAGCTA at -182 (score 7.5); ATTAAACT-(3)-CTTAGTTT-(3)-TTTAACTC at -91 (score 9.5). Genes: phoA1 (SYNPCC7002_A2352): Alkaline phosphatase.
- cysR. Site: CTTAAACT-(3)-GATTACAT-(3)-ATTTAACT at -126 (score 8.7). Genes: cysR (SYNPCC7002_A1232): Transcription regulator, Fnr-Crp family.
- ndbB-yjjG. Site: CTAAAATT-(3)-TTTTACTA-(3)-TTTGATCA at -309 (score 7.6). Genes: ndbB (SYNPCC7002_A2120): Type 2 NADH dehydrogenase; yjjG (SYNPCC7002_A2121): HAD-superfamily hydrolase, subfamily IA, variant 1.

Biological process: Phosphate metabolism
Effector: Inorganic phosphate
Regulator family: OmpR
Regulator locus tag: SYNPCC7002_A0851
Regulog: SphR - Cyanobacteria
